SynGO synapse annotation of Als2
GO-CAM causal activity model. Organism: Mus musculus.
Rationale: Figure 1: Alsin (ALS2) interacts with GRIP1. Figure 2a: biochemical fractions prepared from mouse brain lysate showed ALS2 was enriched in PSD fractions, as were GRIP1, GluR2 (GRIA2), PSD95 (DLG4). Figure 2b: "GFP-tagged ALS2 and myc-tagged GRIP1 were cotransfected into cultured hippocampal neurons and immunostained with antibodies against GFP and myc, respectively. ALS2 (green) and GRIP1 (red) colocalized in the dendritic spines (arrows, bottom) as revealed by confocal microscopy. ". Experimental description: "The generation of ALS2 knock-out mice was performed as described previously (Cai et al., 2005)" construct; "The full-length mouse ALS2 cDNA clone was obtained by a combination of 5' rapid amplification of cDNA ends PCR and screening of a mouse brain cDNA library (Origene, Rockville, MD)." antibody: "The alsin polyclonal antibody (1:1000), ALS2-1081, was made by immunizing rabbit with a polypeptide corresponding to alsin residues 1081-1110 (Yamanaka et al., 2003)." PMID:14668431
Gene products: Als2

Annotated activities:
1. activity of Als2 [cell-based assay, confocal microscopy, direct assay, immunodetection assay, over expression analysis: PMID 17093100]
   occurs in: postsynaptic density (part of glutamatergic synapse (part of hippocampal formation)) [PMID 17093100]